Caption: The metabolic pathway of kaempferol.
Paper: Pharmacokinetics, Prostate Distribution and Metabolic Characteristics of Four Representative Flavones after Oral Administration of the Aerial Part of Glycyrrhiza uralensis in Rats. Haifan Liu, et al. Molecules. 2022 May;27(10):3245. PMC9144537, F8
Pathway figure: Pharmacokinetics, Prostate Distribution and Metabolic Characteristics of Four Representative Flavones after Oral Administration of the Aerial Part of Glycyrrhiza uralensis in Rats
